SLC9A8: innate immunity interactions
Curated in InnateDB. Organism: Homo sapiens.

SLC9A8 interacts with POLR2F (transcriptional regulation; SLC9A8 dna). chromatin immunoprecipitation assay, lymphocyte, Burkitt lymphoma cell line, PMID 23994473